Regulatory T cell (Treg) dynamics and mechanisms in lung transplant outcomes
Regulatory T cell therapy in lung transplantation: bridging the gap from bench to bedside. Qianwei Li, et al. Front Immunol. 2025;16(NA). PMC12586102, F1

Regulatory T cell (Treg) dynamics and mechanisms in lung transplant outcomes. (A) Alloantigen recognition Pathways in lung transplantation: (1) Direct pathway: Donor APCs present HLA class I and II molecules to recipient CD8 and CD4 T cells; (2) Semi-direct pathway: Recipient APCs acquire donor MHC–peptide complexes and present them to recipient T cells; (3) Indirect pathway: Recipient APCs present donor-derived peptides via self HLA class I and II molecules to CD8 and CD4 T cells. (B) Treg-mediated immunosuppressive mechanisms: (1) Signal modulation: CTLA-4 downregulates CD80/CD86 on APCs and liberates PD-L1, which engages PD-1 on Teffs to reinforce inhibitory signaling. (2) Cytokine and cytolytic control: IL-10, TGF-β, and IL-35 reshape the microenvironment; CD25-mediated IL-2 consumption and GZMB-mediated cytolysis suppress Teff survival. (3) Metabolic regulation: CD39/CD73 produce ADO that suppresses APCs and Teffs, while DC-derived IDO depletes tryptophan to inhibit Teffs. (C) Tregs and clinical trajectories in lung transplantation: (1) FoxP3+ Tregs residing in BALT suppress both Tfh and B cells, preventing DSA production and promoting transplant tolerance. (2) Clinical correlations between Tregs and lung transplantation

Text mining of the figure suggests these Homo sapiens genes: APC, IL2, GZMB, CTLA4, CD80, CD86, CD28
Text mining of the figure suggests these Mus musculus genes: Apc, Il2, Gzmb, Ctla4, Cd80, Cd86, Cd28
